Steroid hormone biosynthesis
Source: KEGG, through Pathway Commons. Organism: Homo sapiens.
Linked maps: Steroid biosynthesis
The pairs below are inferred automatically from reactions and complexes. Any citations are for those, not for the pair itself.

Network:
AKR1C4 catalyses a step that precedes the step catalysed by AKR1D1 [PMID 18624455, 21570127].
AKR1D1 catalyses a step that precedes the step catalysed by AKR1C4 [PMID 7508385, 11158055, 12543708, 12604236, 18624455]; CYP11B1, CYP21A2, HSD3B1, SRD5A3; CYP17A1 [PMID 14522586, 18624455].
COMT catalyses a step that precedes the step catalysed by UGT1A1, UGT1A10, UGT1A3, UGT1A4, UGT1A5, UGT1A6, UGT1A7, UGT1A8, UGT1A9, UGT2A1, UGT2A2, UGT2A3, UGT2B10, UGT2B11, UGT2B15, UGT2B17, UGT2B28, UGT2B4, UGT2B7.
CYP11A1 catalyses a step that precedes the step catalysed by CYP17A1, CYP21A2, CYP7B1, HSD3B1, STS, SULT2A1, SULT2B1.
CYP11B1 catalyses a step that precedes the step catalysed by AKR1D1 [PMID 16054388, 19900470, 21276783, 22172629, 30928400]; CYP11B2, CYP17A1, CYP21A2, HSD3B1; HSD11B2 [PMID 16054388, 17515840, 19696010, 19900470, 22172629, 22796344 and 1 more].
CYP17A1 catalyses a step that precedes the step catalysed by AKR1D1 [PMID 14522586, 15555913, 15562394, 15640159, 16030167, 29100959 and 1 more]; CYP11A1, SRD5A3; CYP21A2 [PMID 1864962, 3038528, 3487786, 7893148, 10406467, 16541276 and 3 more].
CYP1A1 catalyses a step that precedes the step catalysed by HSD17B6, UGT1A5, UGT2A2, UGT2A3, UGT2B11, UGT2B17, UGT2B28, UGT2B4, UGT2B7; UGT1A10 [PMID 15117964, 15310245, 16167840, 17279779, 17898154, 32198085]; UGT1A1 [PMID 11442279, 15310245, 15769885, 15986396, 16167840, 17279779 and 2 more]; UGT1A3 [PMID 15117964, 15310245, 16167840, 17279779, 32198085]; UGT1A4 [PMID 15310245, 15986396, 16167840, 17279779]; UGT1A6 [PMID 11186135, 11903872, 15761113, 16023900, 17898154, 32198085]; UGT1A7 [PMID 15117964, 15310245, 15502008, 16167840, 17279779, 32198085]; UGT1A8 [PMID 15117964, 15310245, 15502008, 15986396, 16167840, 17279779 and 1 more]; UGT1A9 [PMID 11375903, 15310245, 15986396, 16023900, 16167840, 17279779 and 2 more]; UGT2A1 [PMID 19879933, 21164388]; UGT2B10 [PMID 15986396, 16167840, 17279779]; UGT2B15 [PMID 7835232, 19666078].
CYP1B1 catalyses a step that precedes the step catalysed by COMT.
CYP21A2 catalyses a step that precedes the step catalysed by AKR1D1, CYP11B1, CYP11B2, CYP17A1, HSD11B2, HSD3B1, SRD5A3.
CYP3A43 catalyses a step that precedes the step catalysed by COMT, HSD17B6, HSD3B1.
CYP7A1 catalyses a step that precedes the step catalysed by CYP11A1 [PMID 10888668, 11226075, 16054388, 16199348, 19900470, 30709899]; STS, SULT2A1, SULT2B1.
HSD11B2 catalyses a step that precedes the step catalysed by AKR1C4, AKR1D1.
HSD17B3 catalyses a step that precedes the step catalysed by AKR1D1 [PMID 17071532, 17158782, 25500266]; CYP11B1, UGT1A1, UGT1A3, UGT1A4, UGT1A5, UGT1A6, UGT1A7, UGT1A8, UGT1A9, UGT2A1, UGT2A2, UGT2A3, UGT2B10, UGT2B11, UGT2B4, UGT2B7; SRD5A3 [PMID 1944596, 2197970, 2339109, 8075637, 8547185, 9208814 and 2 more]; UGT1A10, UGT2B28 [PMID 9295054, 11300766, 12429500, 15117964]; UGT2B15 [PMID 7835232, 17071532, 17158782]; UGT2B17 [PMID 8798464, 17071532, 17158782].
HSD17B6 catalyses a step that precedes the step catalysed by AKR1D1, CYP11B1, CYP1A1, CYP1B1, CYP3A43, HSD11B2, SRD5A3, UGT1A1, UGT1A10, UGT1A3, UGT1A4, UGT1A5, UGT1A6, UGT1A7, UGT1A8, UGT1A9, UGT2A1, UGT2A2, UGT2A3, UGT2B10, UGT2B11, UGT2B15, UGT2B17, UGT2B28, UGT2B4, UGT2B7.
HSD3B1 catalyses a step that precedes the step catalysed by AKR1D1 [PMID 16054388, 18624455, 25500266, 30928400]; CYP11B1, CYP7B1, HSD11B2, HSD17B6, SRD5A3, SULT2A1, SULT2B1, UGT1A1, UGT1A10, UGT1A3, UGT1A4, UGT1A5, UGT1A6, UGT1A7, UGT1A8, UGT1A9, UGT2A1, UGT2A2, UGT2A3, UGT2B10, UGT2B11, UGT2B4, UGT2B7; CYP17A1 [PMID 1714904, 1944309, 2243100, 2770297, 2843762, 8550762 and 8 more]; CYP21A2 [PMID 1496017, 1864962, 1944309, 2243100, 2770297, 3038528 and 6 more]; HSD17B3 [PMID 2197970, 2243100, 2770297, 8075637, 8547185, 9536209 and 4 more]; STS [PMID 10487690, 11134149, 11886493]; UGT2B15 [PMID 7835232, 16054388]; UGT2B17 [PMID 8798464, 16054388]; UGT2B28 [PMID 10487690, 11134149, 11300766].
SRD5A3 catalyses a step that precedes the step catalysed by AKR1C4, AKR1D1, CYP17A1, CYP21A2.
STS catalyses a step that precedes the step catalysed by CYP3A43 [PMID 2668275, 6957717, 10337002, 12038704]; CYP7A1 [PMID 1606923, 10049998]; HSD3B1 [PMID 1606923, 2770297, 10049998, 10487690, 11134149, 11886493 and 4 more]; SULT2B1 [PMID 1606923, 9799594, 10049998, 12145317, 16054388, 16855051].
SULT2B1 catalyses a step that precedes the step catalysed by STS [PMID 1606923, 9799594, 10049998, 12145317, 16855051].
Each of (20R,22R)-20,22-dihydroxycholesterol, (20R)-17alpha,20-dihydroxycholesterol is consumed under control of CYP11A1.
Each of S-Adenosyl-L-methionine, 2-hydroxyestrone is consumed under control of COMT.
Each of 11b,17a,21-Trihydroxypreg-nenolone, 16alpha-hydroxydehydroepiandrosterone, 21-hydroxypregnenolone is consumed under control of HSD3B1.
Each of 2-methoxyestrone, UDP-alpha-D-glucuronic acid is consumed under control of UGT1A1, UGT1A10, UGT1A3, UGT1A4, UGT1A5, UGT1A6, UGT1A7, UGT1A8, UGT1A9, UGT2A1, UGT2A2, UGT2A3, UGT2B10, UGT2B11, UGT2B15, UGT2B17, UGT2B28, UGT2B4, UGT2B7.
Each of 20-hydroxycholesterol, 21-deoxycortisol is consumed under control of CYP17A1.
acceptor is consumed under control of CYP17A1, CYP21A2.
androsterone is consumed under control of AKR1C4 [PMID 7650035, 14643063]; UGT1A10, UGT2B28 [PMID 9295054, 11300766, 14643063, 15117964]; UGT1A1, UGT1A3, UGT1A5, UGT1A6, UGT1A7, UGT1A8, UGT1A9, UGT2A1, UGT2A2, UGT2A3, UGT2B10, UGT2B11, UGT2B15, UGT2B4; UGT1A4 [PMID 15708967]; UGT2B17 [PMID 8798464, 9295054, 11300766, 14643063, 15117964]; UGT2B7 [PMID 9295054, 11186130, 11300766, 14643063, 15117964].
cholesterol is consumed under control of CYP11A1 [PMID 3024157, 9578606, 10888668, 11226075, 16054388, 16199348 and 2 more]; STS [PMID 1606923, 10049998]; SULT2A1; SULT2B1 [PMID 9799594, 11416019, 12145317, 12730293].
17beta-hydroxy-5alpha-androstan-3-one is consumed under control of AKR1C4 [PMID 8543560, 11158055, 14672942].
androst-4-ene-3,17-dione is consumed under control of AKR1D1 [PMID 30928400]; CYP11B1, HSD17B6, SRD5A3; HSD17B3 [PMID 2197970, 8075637, 8547185, 9536209, 12429500, 17071532 and 2 more].
17beta-estradiol is consumed under control of CYP1A1 [PMID 10910964, 11186135, 15142886, 15377160, 15507517, 15805301 and 3 more]; CYP1B1 [PMID 1449532, 8910454, 9380738, 9463332, 10227395, 10910964 and 15 more]; HSD17B6, UGT1A4, UGT1A5, UGT1A6, UGT2A1, UGT2A2, UGT2A3, UGT2B10, UGT2B11, UGT2B15, UGT2B17, UGT2B28, UGT2B4; UGT1A10 [PMID 9295054, 15117964, 15472229]; UGT1A1 [PMID 15117964, 15472229, 15593333, 15769885, 16051636, 17898154 and 5 more]; UGT1A3 [PMID 15117964, 15472229, 30776358]; UGT1A7 [PMID 15117964, 15502008]; UGT1A8 [PMID 15117964, 15472229, 17898154]; UGT1A9 [PMID 15472229]; UGT2B7 [PMID 15472229, 16051636, 17898154].
pregnenolone is consumed under control of CYP17A1 [PMID 1714904, 2843762, 7893148, 8550762, 9326943, 9435441 and 14 more]; CYP21A2, CYP7B1; HSD3B1 [PMID 1944309, 2243100, 2770297, 12832414, 16023337, 16054388]; STS [PMID 1606923, 10049998]; SULT2A1 [PMID 7589785, 9799594, 12145317]; SULT2B1 [PMID 9799594, 11457664, 12145317, 16855051].
dehydroepiandrosterone sulfate is consumed under control of STS [PMID 16054388].
corticosterone is consumed under control of CYP11B2 [PMID 1594605, 2256920, 2592361, 9177280, 9360501, 9625333 and 4 more]; HSD11B2.
Each of 3alpha,11beta,21-Trihydroxy-20-oxo-5beta-pregnan-18-al, 3alpha,21-Dihydroxy-5beta-pregnane-11,20-dione, tetrahydrocortisol, 5alpha-dihydrodeoxycorticosterone, 5alpha-Pregnan-20alpha-ol-3-one, Urocortisone is consumed under control of AKR1C4.
reduced adrenodoxin is consumed under control of CYP11A1, CYP11B1, CYP11B2.
Each of cortisone, aldosterone is consumed under control of AKR1D1 [PMID 25500266].
11-deoxycorticosterone is consumed under control of CYP11B1 [PMID 11196410, 16054388].
progesterone is consumed under control of AKR1D1 [PMID 18624455, 30928400]; CYP11B1, HSD3B1; CYP21A2 [PMID 1496017, 1864962, 3038528, 3267225, 3487786, 8518786 and 7 more].
3alpha-hydroxy-5beta-pregnan-20-one is consumed under control of AKR1C4 [PMID 12604236].
17alpha-hydroxyprogesterone is consumed under control of CYP11B1; CYP21A2 [PMID 1864962, 3038528, 3487786, 16541276, 18381579, 18381580 and 1 more].
estrone is consumed under control of CYP3A43 [PMID 10337002, 12038704]; HSD17B6, UGT1A4, UGT1A5, UGT1A6, UGT2A1, UGT2A2, UGT2A3, UGT2B10, UGT2B11, UGT2B15, UGT2B17, UGT2B28, UGT2B4; UGT1A10 [PMID 9295054, 15117964, 15472229]; UGT1A1, UGT1A3, UGT1A8 [PMID 15117964, 15472229]; UGT1A7 [PMID 15117964]; UGT1A9, UGT2B7 [PMID 15472229].
testosterone is consumed under control of AKR1D1 [PMID 21185810, 25500266]; HSD17B3, HSD17B6, UGT1A1, UGT1A3, UGT1A4, UGT1A5, UGT1A6, UGT1A7, UGT1A8, UGT1A9, UGT2A1, UGT2A2, UGT2A3, UGT2B10, UGT2B11, UGT2B4, UGT2B7; SRD5A3 [PMID 1944596, 2339109, 9208814, 9536209, 17986282]; UGT1A10, UGT2B28 [PMID 9295054, 11300766, 15117964]; UGT2B15 [PMID 7835232]; UGT2B17 [PMID 8798464].
hydrogen donor is consumed under control of CYP17A1, CYP21A2, SRD5A3.
reduced ferredoxin is consumed under control of CYP11B1.
cortisol is consumed under control of AKR1D1 [PMID 21276783, 30928400]; CYP21A2; HSD11B2 [PMID 1885595, 2889032, 7859916, 11673786, 15466942, 17515840 and 3 more].
3'-phospho-5'-adenylyl sulfate is consumed under control of SULT2A1, SULT2B1.
17,21-dihydroxy-5beta-pregnane-3,11,20-trione is consumed under control of AKR1C4 [PMID 8543560].
sulfuric acid is consumed under control of STS.
androst-5-ene-3beta,17beta-diol is consumed under control of HSD3B1 [PMID 10487690, 11134149, 16054388].
17alpha,21-dihydroxypregnenolone is consumed under control of CYP11B1, HSD3B1.
11beta-hydroxyandrost-4-ene-3,17-dione is consumed under control of HSD11B2 [PMID 23685396].
estriol is consumed under control of HSD17B6, UGT1A4, UGT1A5, UGT1A6, UGT1A9, UGT2A1, UGT2A2, UGT2A3, UGT2B10, UGT2B17; UGT1A10, UGT2B28 [PMID 8333863, 9295054, 11300766, 15117964]; UGT1A1, UGT1A3 [PMID 15117964]; UGT1A7, UGT1A8 [PMID 15117964, 15502008]; UGT2B11 [PMID 8333863]; UGT2B15 [PMID 2116769, 7835232]; UGT2B4 [PMID 1909626, 8333863, 9295054, 11300766, 15117964]; UGT2B7 [PMID 8423545, 8517101].
3alpha-hydroxy-5beta-androstan-17-one is consumed under control of AKR1C4, UGT1A1, UGT1A3, UGT1A4, UGT1A5, UGT1A6, UGT1A7, UGT1A8, UGT1A9, UGT2A1, UGT2A2, UGT2A3, UGT2B10, UGT2B11, UGT2B15, UGT2B17, UGT2B28, UGT2B4, UGT2B7; UGT1A10 [PMID 9295054, 15117964].
Each of 11beta-hydroxyprogesterone, 17alpha-hydroxypregnenolone is consumed under control of CYP21A2.
11-deoxycortisol is consumed under control of CYP11B1 [PMID 1594605, 1741400, 2022736, 2592361, 8506298, 8768848 and 8 more].
dehydroepiandrosterone is consumed under control of CYP3A43, CYP7A1; HSD3B1 [PMID 2243100, 2770297, 9536209, 15261307, 16054388]; SULT2B1 [PMID 2268288, 8185618, 9799594, 11457664, 16855051].
2-hydroxy-17beta-estradiol is consumed under control of COMT [PMID 11160877, 15377160].
5alpha-pregnane-3,20-dione is consumed under control of AKR1C4 [PMID 7382504, 10998348, 12604236].
2-methoxy-17beta-estradiol is consumed under control of UGT1A1, UGT1A10, UGT1A3, UGT1A7, UGT1A8, UGT1A9 [PMID 15117964]; UGT1A4, UGT1A5, UGT1A6, UGT2A1, UGT2A2, UGT2A3, UGT2B10, UGT2B11, UGT2B15, UGT2B17, UGT2B28, UGT2B4, UGT2B7.
Each of 16alpha-hydroxyestrone, 11beta-hydroxytestosterone is consumed under control of HSD17B6.
Tetrahydrocorticosterone is consumed under control of AKR1C4, HSD11B2.
(20R,22R)-20,22-dihydroxycholesterol is used to produce 4-methylpentanal, oxidized adrenodoxin, pregnenolone.
S-Adenosyl-L-methionine is used to produce 2-methoxy-17beta-estradiol, 2-methoxyestrone, S-adenosyl-L-homocysteine.
11b,17a,21-Trihydroxypreg-nenolone is used to produce cortisol.
2-hydroxyestrone is used to produce 2-methoxyestrone, S-adenosyl-L-homocysteine [PMID 9380738, 11559542].
2-methoxyestrone is used to produce 2-methoxyestrone 3-O-(beta-D-glucuronide), UDP.
20-hydroxycholesterol is used to produce (20R)-17alpha,20-dihydroxycholesterol.
acceptor is used to produce hydrogen donor [PMID 423207, 1976062, 8301571, 14004224, 14257634, 15734728]; 11beta-hydroxyprogesterone, 21-deoxycortisol.
androsterone is used to produce 5alpha-androstane-3,17-dione [PMID 7650035, 14643063]; UDP; androsterone 3-glucosiduronic acid [PMID 9295054, 11300766, 14643063, 15117964].
cholesterol is used to produce 20-hydroxycholesterol [PMID 1525048]; (22R)-22-hydroxycholesterol, adenosine 3',5'-bismonophosphate, oxidized adrenodoxin; cholesterol sulfate [PMID 1606923, 9799594, 10049998, 12145317].
17beta-hydroxy-5alpha-androstan-3-one is used to produce androstane-3alpha,17beta-diol.
androst-4-ene-3,17-dione is used to produce 11beta-hydroxyandrost-4-ene-3,17-dione, 5beta-androstane-3,17-dione, acceptor, oxidized adrenodoxin; 5alpha-androstane-3,17-dione [PMID 14643063]; testosterone [PMID 2197970, 8075637, 8099587, 8547185, 9536209, 10049998 and 1 more].
17beta-estradiol is used to produce 17beta-estradiol 3-glucosiduronic acid, UDP, estriol; estrone [PMID 8099587, 9783542, 12697717, 12943747, 17067289, 19027824 and 3 more]; 2-hydroxy-17beta-estradiol [PMID 9380738].
pregnenolone is used to produce 21-hydroxypregnenolone, 7alpha-hydroxypregnenolone, acceptor, adenosine 3',5'-bismonophosphate; progesterone [PMID 16023337]; 17alpha-hydroxypregnenolone [PMID 7893148, 10406467]; pregnenolone sulfate [PMID 1606923, 9799594, 10049998, 11457664, 12145317].
dehydroepiandrosterone sulfate is used to produce dehydroepiandrosterone, sulfuric acid.
corticosterone is used to produce 11-dehydrocorticosterone, oxidized adrenodoxin; 18-hydroxycorticosterone [PMID 2256920, 2592361].
Each of 3alpha,11beta,21-Trihydroxy-20-oxo-5beta-pregnan-18-al, aldosterone is used to produce 5beta-dihydroaldosterone.
3alpha,21-Dihydroxy-5beta-pregnane-11,20-dione is used to produce 21-Hydroxy-5b-pregnane-3,11,20-trione.
reduced adrenodoxin is used to produce (22R)-22-hydroxycholesterol, 11beta-hydroxyandrost-4-ene-3,17-dione, 17alpha-hydroxypregnenolone, 18-hydroxycorticosterone, 20-hydroxycholesterol, 4-methylpentanal, aldosterone, oxidized adrenodoxin, pregnenolone.
Each of cortisone, Urocortisone is used to produce 17,21-dihydroxy-5beta-pregnane-3,11,20-trione.
11-deoxycorticosterone is used to produce oxidized adrenodoxin, oxidized ferredoxin; corticosterone [PMID 1741400, 2592361]; aldosterone [PMID 1741400].
progesterone is used to produce 11beta-hydroxyprogesterone, 5beta-pregnane-3,20-dione, acceptor, oxidized ferredoxin, pregnenolone; 11-deoxycorticosterone [PMID 3038528, 3487786, 16541276, 18381579, 18381580].
3alpha-hydroxy-5beta-pregnan-20-one is used to produce 5beta-pregnane-3,20-dione.
UDP-alpha-D-glucuronic acid is used to produce 17beta-estradiol 3-glucosiduronic acid, 2-methoxy-17beta-estradiol 3-O-(beta-D-glucuronide), 2-methoxyestrone 3-O-(beta-D-glucuronide), 3alpha-hydroxy-5beta-androstan-17-one 3-glucosiduronic acid, UDP, androsterone 3-glucosiduronic acid, estriol 16-O-(beta-D-glucuronide), estrone 3-O-(beta-D-glucuronide), testosterone 17-glucosiduronic acid.
17alpha-hydroxyprogesterone is used to produce 21-deoxycortisol, acceptor, oxidized ferredoxin; 11-deoxycortisol [PMID 3038528, 3487786, 16541276, 18381579, 18381580].
estrone is used to produce 2-hydroxyestrone [PMID 1449532, 9380738]; 17beta-estradiol [PMID 8099587, 12732193, 12943747, 19027824]; UDP; estrone 3-O-(beta-D-glucuronide) [PMID 9295054, 15117964]; 16alpha-hydroxyestrone [PMID 10337002, 12038704].
testosterone is used to produce 17beta-hydroxy-5alpha-androstan-3-one [PMID 1944596, 2339109, 9208814, 9536209, 17986282]; androst-4-ene-3,17-dione [PMID 10049998]; 5beta-dihydrotestosterone, UDP; testosterone 17-glucosiduronic acid [PMID 9295054, 11300766, 15117964].
hydrogen donor is used to produce acceptor [PMID 3107223, 3931955, 6406469, 9378846, 10027795, 11050152 and 4 more]; 11-deoxycorticosterone, 11-deoxycortisol, 17alpha-hydroxypregnenolone, 21-hydroxypregnenolone, 5alpha-androstane-3,17-dione, corticosterone.
reduced ferredoxin is used to produce 11b,17a,21-Trihydroxypreg-nenolone, 11beta-hydroxyprogesterone, 21-deoxycortisol, corticosterone, cortisol, oxidized ferredoxin.
cortisol is used to produce cortisone [PMID 1885595, 2889032, 7859916, 11673786, 15466942]; 21-deoxycortisol, 5beta-dihydrocortisol, hydrogen donor.
3'-phospho-5'-adenylyl sulfate is used to produce adenosine 3',5'-bismonophosphate, cholesterol sulfate, dehydroepiandrosterone sulfate, pregnenolone sulfate.
17,21-dihydroxy-5beta-pregnane-3,11,20-trione is used to produce Urocortisone.
sulfuric acid is used to produce cholesterol sulfate, pregnenolone sulfate.
androst-5-ene-3beta,17beta-diol is used to produce testosterone.
16alpha-hydroxydehydroepiandrosterone is used to produce 16alpha-hydroxyandrost-4-ene-3,17-dione.
17alpha,21-dihydroxypregnenolone is used to produce 11-deoxycortisol, 11b,17a,21-Trihydroxypreg-nenolone, oxidized ferredoxin.
11beta-hydroxyandrost-4-ene-3,17-dione is used to produce adrenosterone.
estriol is used to produce 16alpha-hydroxyestrone, UDP; estriol 16-O-(beta-D-glucuronide) [PMID 8333863, 9295054, 11300766, 15117964].
21-hydroxypregnenolone is used to produce 11-deoxycorticosterone.
3alpha-hydroxy-5beta-androstan-17-one is used to produce 5beta-androstane-3,17-dione, UDP; 3alpha-hydroxy-5beta-androstan-17-one 3-glucosiduronic acid [PMID 9295054, 15117964].
11beta-hydroxyprogesterone is used to produce acceptor, corticosterone.
tetrahydrocortisol is used to produce 5beta-dihydrocortisol.
11-deoxycortisol is used to produce cortisol [PMID 1741400, 2592361, 9536209, 15755848]; oxidized ferredoxin.
dehydroepiandrosterone is used to produce androst-4-ene-3,17-dione [PMID 2243100, 9536209, 12832414]; 16alpha-hydroxydehydroepiandrosterone, 7alpha-hydroxydehydroepiandrosterone, adenosine 3',5'-bismonophosphate, dehydroepiandrosterone sulfate.
21-deoxycortisol is used to produce 11beta-hydroxyprogesterone, hydrogen donor.
2-hydroxy-17beta-estradiol is used to produce S-adenosyl-L-homocysteine [PMID 9380738, 11559542]; 2-methoxy-17beta-estradiol [PMID 11559542].
17alpha-hydroxypregnenolone is used to produce 17alpha,21-dihydroxypregnenolone.
5alpha-pregnane-3,20-dione is used to produce brexanolone [PMID 7382504, 12416991].
2-methoxy-17beta-estradiol is used to produce 2-methoxy-17beta-estradiol 3-O-(beta-D-glucuronide), UDP.
16alpha-hydroxyestrone is used to produce estriol.
(20R)-17alpha,20-dihydroxycholesterol is used to produce 17alpha-hydroxypregnenolone, 4-methylpentanal, oxidized adrenodoxin.
5alpha-dihydrodeoxycorticosterone is used to produce 5-alpha-THDOC.
5alpha-Pregnan-20alpha-ol-3-one is used to produce 5alpha-Pregnane-3alpha,20alpha-diol.
11beta-hydroxytestosterone is used to produce 11beta-hydroxyandrost-4-ene-3,17-dione.
Tetrahydrocorticosterone is used to produce 3alpha,21-Dihydroxy-5beta-pregnane-11,20-dione, 5beta-dihydrocorticosterone.
AKR1C4 controls production of 17,21-dihydroxy-5beta-pregnane-3,11,20-trione, 21-Hydroxy-5b-pregnane-3,11,20-trione, 5-alpha-THDOC, 5alpha-Pregnane-3alpha,20alpha-diol, 5beta-androstane-3,17-dione, 5beta-dihydroaldosterone, 5beta-dihydrocorticosterone, 5beta-dihydrocortisol, 5beta-pregnane-3,20-dione, Urocortisone, androstane-3alpha,17beta-diol; 5alpha-androstane-3,17-dione [PMID 7650035, 14643063]; brexanolone [PMID 7382504, 10998348].
AKR1D1 controls production of 17,21-dihydroxy-5beta-pregnane-3,11,20-trione, 5beta-androstane-3,17-dione, 5beta-dihydroaldosterone, 5beta-dihydrocortisol, 5beta-dihydrotestosterone, 5beta-pregnane-3,20-dione.
COMT controls production of 2-methoxyestrone; S-adenosyl-L-homocysteine [PMID 1847521]; 2-methoxy-17beta-estradiol [PMID 15377160].
CYP11A1 controls production of (22R)-22-hydroxycholesterol, 17alpha-hydroxypregnenolone, 20-hydroxycholesterol, oxidized adrenodoxin; pregnenolone [PMID 11226075, 16054388, 16232916, 19900470]; 4-methylpentanal [PMID 16232916].
CYP11B1 controls production of 11b,17a,21-Trihydroxypreg-nenolone, 11beta-hydroxyandrost-4-ene-3,17-dione, 11beta-hydroxyprogesterone, 21-deoxycortisol, aldosterone, oxidized adrenodoxin, oxidized ferredoxin; corticosterone [PMID 16054388]; cortisol [PMID 1741400, 2592361, 9536209, 16054388, 19900470, 22172629].
CYP11B2 controls production of oxidized adrenodoxin; 18-hydroxycorticosterone [PMID 2256920, 2592361].
CYP17A1 controls production of (20R)-17alpha,20-dihydroxycholesterol, 11beta-hydroxyprogesterone, acceptor, hydrogen donor; 17alpha-hydroxypregnenolone [PMID 7893148, 10406467, 16030167, 17194026, 17386955, 29100959].
CYP1A1 controls production of estriol.
CYP1B1 controls production of 2-hydroxy-17beta-estradiol [PMID 9380738].
CYP21A2 controls production of 17alpha,21-dihydroxypregnenolone, 21-deoxycortisol, 21-hydroxypregnenolone, acceptor, corticosterone, hydrogen donor; 11-deoxycorticosterone [PMID 1864962, 3038528, 3487786, 16541276, 17194026, 18381579 and 1 more]; 11-deoxycortisol [PMID 1864962, 3038528, 3487786, 16541276, 18381579, 18381580].
CYP3A43 controls production of 16alpha-hydroxydehydroepiandrosterone, 2-hydroxyestrone; 16alpha-hydroxyestrone [PMID 10337002, 12038704].
CYP7A1 controls production of 7alpha-hydroxydehydroepiandrosterone.
CYP7B1 controls production of 7alpha-hydroxypregnenolone.
HSD11B2 controls production of 11-dehydrocorticosterone, 3alpha,21-Dihydroxy-5beta-pregnane-11,20-dione; cortisone [PMID 1885595, 2889032, 7859916, 11673786, 15466942, 17515840 and 2 more]; adrenosterone [PMID 23685396].
HSD17B3 controls production of androst-4-ene-3,17-dione; testosterone [PMID 2197970, 8075637, 8547185, 9536209, 12429500, 17071532 and 2 more].
HSD17B6 controls production of 11beta-hydroxyandrost-4-ene-3,17-dione, 16alpha-hydroxyestrone, 17beta-estradiol, androst-4-ene-3,17-dione, estriol, estrone, testosterone.
HSD3B1 controls production of androst-4-ene-3,17-dione [PMID 2243100, 2770297, 9536209, 16054388]; 11-deoxycorticosterone, 11-deoxycortisol, 16alpha-hydroxyandrost-4-ene-3,17-dione, cortisol, pregnenolone; progesterone [PMID 1944309, 2243100, 2770297, 12832414, 16023337, 16054388]; testosterone [PMID 16054388].
SRD5A3 controls production of 5alpha-androstane-3,17-dione, acceptor; 17beta-hydroxy-5alpha-androstan-3-one [PMID 1944596, 2339109, 9208814, 9536209, 17986282].
STS controls production of sulfuric acid; dehydroepiandrosterone [PMID 2668275, 6957717, 16054388]; cholesterol sulfate, pregnenolone sulfate [PMID 1606923, 10049998].
SULT2A1 controls production of adenosine 3',5'-bismonophosphate, cholesterol sulfate; pregnenolone sulfate [PMID 9799594, 12145317].
SULT2B1 controls production of adenosine 3',5'-bismonophosphate, dehydroepiandrosterone sulfate; pregnenolone sulfate [PMID 9799594, 11457664, 12145317]; cholesterol sulfate [PMID 9799594, 12145317].
UGT1A1 controls production of 17beta-estradiol 3-glucosiduronic acid, 2-methoxy-17beta-estradiol 3-O-(beta-D-glucuronide), 2-methoxyestrone 3-O-(beta-D-glucuronide), 3alpha-hydroxy-5beta-androstan-17-one 3-glucosiduronic acid, androsterone 3-glucosiduronic acid, estriol 16-O-(beta-D-glucuronide), estrone 3-O-(beta-D-glucuronide), testosterone 17-glucosiduronic acid; UDP [PMID 1339448, 3082969, 4639028, 6654901, 6796486, 8027054 and 2 more].
UGT1A10 controls production of 17beta-estradiol 3-glucosiduronic acid, 2-methoxy-17beta-estradiol 3-O-(beta-D-glucuronide), 2-methoxyestrone 3-O-(beta-D-glucuronide); UDP [PMID 18052085, 19545173, 27556486]; androsterone 3-glucosiduronic acid [PMID 9295054, 11300766, 14643063, 15117964]; testosterone 17-glucosiduronic acid [PMID 9295054, 11300766, 15117964]; 3alpha-hydroxy-5beta-androstan-17-one 3-glucosiduronic acid, estrone 3-O-(beta-D-glucuronide) [PMID 9295054, 15117964]; estriol 16-O-(beta-D-glucuronide) [PMID 8333863, 9295054, 11300766, 15117964].
Each of UGT1A3, UGT1A9 controls production of 17beta-estradiol 3-glucosiduronic acid, 2-methoxy-17beta-estradiol 3-O-(beta-D-glucuronide), 2-methoxyestrone 3-O-(beta-D-glucuronide), 3alpha-hydroxy-5beta-androstan-17-one 3-glucosiduronic acid, androsterone 3-glucosiduronic acid, estriol 16-O-(beta-D-glucuronide), estrone 3-O-(beta-D-glucuronide), testosterone 17-glucosiduronic acid; UDP [PMID 8687483, 12433823, 14570768, 15135306, 16258079].
UGT1A4 controls production of 17beta-estradiol 3-glucosiduronic acid, 2-methoxy-17beta-estradiol 3-O-(beta-D-glucuronide), 2-methoxyestrone 3-O-(beta-D-glucuronide), 3alpha-hydroxy-5beta-androstan-17-one 3-glucosiduronic acid, androsterone 3-glucosiduronic acid, estriol 16-O-(beta-D-glucuronide), estrone 3-O-(beta-D-glucuronide), testosterone 17-glucosiduronic acid; UDP [PMID 1339448, 3082969, 4639028, 6654901, 6796486, 8027054 and 5 more].
Each of UGT1A5, UGT1A7, UGT1A8, UGT2A1, UGT2A2, UGT2A3, UGT2B10, UGT2B11 controls production of 17beta-estradiol 3-glucosiduronic acid, 2-methoxy-17beta-estradiol 3-O-(beta-D-glucuronide), 2-methoxyestrone 3-O-(beta-D-glucuronide), 3alpha-hydroxy-5beta-androstan-17-one 3-glucosiduronic acid, androsterone 3-glucosiduronic acid, estriol 16-O-(beta-D-glucuronide), estrone 3-O-(beta-D-glucuronide), testosterone 17-glucosiduronic acid; UDP [PMID 8687483, 16258079].
UGT1A6 controls production of 17beta-estradiol 3-glucosiduronic acid, 2-methoxy-17beta-estradiol 3-O-(beta-D-glucuronide), 2-methoxyestrone 3-O-(beta-D-glucuronide), 3alpha-hydroxy-5beta-androstan-17-one 3-glucosiduronic acid, androsterone 3-glucosiduronic acid, estriol 16-O-(beta-D-glucuronide), estrone 3-O-(beta-D-glucuronide), testosterone 17-glucosiduronic acid; UDP [PMID 3705620, 8687483, 16258079, 17482904].
UGT2B15 controls production of 17beta-estradiol 3-glucosiduronic acid, 2-methoxy-17beta-estradiol 3-O-(beta-D-glucuronide), 2-methoxyestrone 3-O-(beta-D-glucuronide), 3alpha-hydroxy-5beta-androstan-17-one 3-glucosiduronic acid, androsterone 3-glucosiduronic acid, estriol 16-O-(beta-D-glucuronide), estrone 3-O-(beta-D-glucuronide); UDP [PMID 8687483, 16258079]; testosterone 17-glucosiduronic acid [PMID 7835232].
Each of UGT2B17, UGT2B7 controls production of 17beta-estradiol 3-glucosiduronic acid, 2-methoxy-17beta-estradiol 3-O-(beta-D-glucuronide), 2-methoxyestrone 3-O-(beta-D-glucuronide), 3alpha-hydroxy-5beta-androstan-17-one 3-glucosiduronic acid, estriol 16-O-(beta-D-glucuronide), estrone 3-O-(beta-D-glucuronide), testosterone 17-glucosiduronic acid; UDP [PMID 8687483, 16258079]; androsterone 3-glucosiduronic acid [PMID 9295054, 11300766, 14643063, 15117964].
UGT2B28 controls production of 17beta-estradiol 3-glucosiduronic acid, 2-methoxy-17beta-estradiol 3-O-(beta-D-glucuronide), 2-methoxyestrone 3-O-(beta-D-glucuronide), 3alpha-hydroxy-5beta-androstan-17-one 3-glucosiduronic acid, estrone 3-O-(beta-D-glucuronide); UDP [PMID 8687483, 16258079]; androsterone 3-glucosiduronic acid [PMID 9295054, 11300766, 14643063, 15117964]; testosterone 17-glucosiduronic acid [PMID 9295054, 11300766, 15117964]; estriol 16-O-(beta-D-glucuronide) [PMID 8333863, 9295054, 11300766, 15117964].
UGT2B4 controls production of 17beta-estradiol 3-glucosiduronic acid, 2-methoxy-17beta-estradiol 3-O-(beta-D-glucuronide), 2-methoxyestrone 3-O-(beta-D-glucuronide), 3alpha-hydroxy-5beta-androstan-17-one 3-glucosiduronic acid, androsterone 3-glucosiduronic acid, estrone 3-O-(beta-D-glucuronide), testosterone 17-glucosiduronic acid; UDP [PMID 8687483, 16258079]; estriol 16-O-(beta-D-glucuronide) [PMID 8333863, 9295054, 11300766, 15117964].
Each of (20R,22R)-20,22-dihydroxycholesterol, corticosterone reacts with reduced adrenodoxin.
S-Adenosyl-L-methionine reacts with 2-hydroxy-17beta-estradiol, 2-hydroxyestrone.
Each of 2-methoxyestrone, androsterone, 17beta-estradiol reacts with UDP-alpha-D-glucuronic acid.
acceptor reacts with 21-deoxycortisol, cortisol.
cholesterol reacts with 3'-phospho-5'-adenylyl sulfate, reduced adrenodoxin, sulfuric acid.
androst-4-ene-3,17-dione reacts with hydrogen donor, reduced adrenodoxin.
pregnenolone reacts with 3'-phospho-5'-adenylyl sulfate, hydrogen donor, sulfuric acid.
reduced adrenodoxin reacts with (20R)-17alpha,20-dihydroxycholesterol, 11-deoxycorticosterone.
11-deoxycorticosterone reacts with reduced ferredoxin.
Each of progesterone, 17alpha-hydroxyprogesterone reacts with hydrogen donor, reduced ferredoxin.
UDP-alpha-D-glucuronic acid reacts with 2-methoxy-17beta-estradiol, 3alpha-hydroxy-5beta-androstan-17-one, estriol, estrone, testosterone.
hydrogen donor reacts with 11beta-hydroxyprogesterone.
reduced ferredoxin reacts with 11-deoxycortisol, 17alpha,21-dihydroxypregnenolone.
3'-phospho-5'-adenylyl sulfate reacts with dehydroepiandrosterone.

Genes (40): AKR1C4, AKR1D1, COMT, CYP11A1, CYP11B1, CYP11B2, CYP17A1, CYP1A1, CYP1B1, CYP21A2, CYP3A43, CYP7A1, CYP7B1, HSD11B2, HSD17B3, HSD17B6, HSD3B1, SRD5A3, STS, SULT2A1, SULT2B1, UGT1A1, UGT1A10, UGT1A3, UGT1A4, UGT1A5, UGT1A6, UGT1A7, UGT1A8, UGT1A9, UGT2A1, UGT2A2, UGT2A3, UGT2B10, UGT2B11, UGT2B15, UGT2B17, UGT2B28, UGT2B4, UGT2B7
Small molecules (91): (20R)-17alpha,20-dihydroxycholesterol; (20R,22R)-20,22-dihydroxycholesterol; (22R)-22-hydroxycholesterol; 11-dehydrocorticosterone; 11-deoxycorticosterone; 11-deoxycortisol; 11b,17a,21-Trihydroxypreg-nenolone; 11beta-hydroxyandrost-4-ene-3,17-dione; 11beta-hydroxyprogesterone; 11beta-hydroxytestosterone; 16alpha-hydroxyandrost-4-ene-3,17-dione; 16alpha-hydroxydehydroepiandrosterone; 16alpha-hydroxyestrone; 17,21-dihydroxy-5beta-pregnane-3,11,20-trione; 17alpha,21-dihydroxypregnenolone; 17alpha-hydroxypregnenolone; 17alpha-hydroxyprogesterone; 17beta-estradiol; 17beta-estradiol 3-glucosiduronic acid; 17beta-hydroxy-5alpha-androstan-3-one; 18-hydroxycorticosterone; 2-hydroxy-17beta-estradiol; 2-hydroxyestrone; 2-methoxy-17beta-estradiol; 2-methoxy-17beta-estradiol 3-O-(beta-D-glucuronide); 2-methoxyestrone; 2-methoxyestrone 3-O-(beta-D-glucuronide); 20-hydroxycholesterol; 21-Hydroxy-5b-pregnane-3,11,20-trione; 21-deoxycortisol; 21-hydroxypregnenolone; 3'-phospho-5'-adenylyl sulfate; 3alpha,11beta,21-Trihydroxy-20-oxo-5beta-pregnan-18-al; 3alpha,21-Dihydroxy-5beta-pregnane-11,20-dione; 3alpha-hydroxy-5beta-androstan-17-one; 3alpha-hydroxy-5beta-androstan-17-one 3-glucosiduronic acid; 3alpha-hydroxy-5beta-pregnan-20-one; 4-methylpentanal; 5-alpha-THDOC; 5alpha-Pregnan-20alpha-ol-3-one; 5alpha-Pregnane-3alpha,20alpha-diol; 5alpha-androstane-3,17-dione; 5alpha-dihydrodeoxycorticosterone; 5alpha-pregnane-3,20-dione; 5beta-androstane-3,17-dione; 5beta-dihydroaldosterone; 5beta-dihydrocorticosterone; 5beta-dihydrocortisol; 5beta-dihydrotestosterone; 5beta-pregnane-3,20-dione; 7alpha-hydroxydehydroepiandrosterone; 7alpha-hydroxypregnenolone; S-Adenosyl-L-methionine; S-adenosyl-L-homocysteine; Tetrahydrocorticosterone; UDP; UDP-alpha-D-glucuronic acid; Urocortisone; acceptor; adenosine 3',5'-bismonophosphate; adrenosterone; aldosterone; androst-4-ene-3,17-dione; androst-5-ene-3beta,17beta-diol; androstane-3alpha,17beta-diol; androsterone; androsterone 3-glucosiduronic acid; brexanolone; cholesterol; cholesterol sulfate; corticosterone; cortisol; cortisone; dehydroepiandrosterone; dehydroepiandrosterone sulfate; estriol; estriol 16-O-(beta-D-glucuronide); estrone; estrone 3-O-(beta-D-glucuronide); hydrogen donor; oxidized adrenodoxin; oxidized ferredoxin; pregnenolone; pregnenolone sulfate; progesterone; reduced adrenodoxin; reduced ferredoxin; sulfuric acid; testosterone; testosterone 17-glucosiduronic acid; tetrahydrocortisol